ELKS/Rab6-interacting/CAST family member 1 (gene ERC1, UniProt Q8IUD2, HMDBP08529, locus 12p13.3); also called ERC-1, Rab6-interacting protein 2

Organism: Homo sapiens
Location: Cytoplasm; Golgi apparatus membrane; Peripheral membrane protein; Peripheral membrane protein; Membrane
General function: Involved in protein transport
Specific function: Regulatory subunit of the IKK complex. Probably recruits IkappaBalpha/NFKBIA to the complex. May be involved in the organization of the cytomatrix at the nerve terminals active zone (CAZ) which regulates neurotransmitter release. May be involved in vesicle trafficking at the CAZ. May be involved in Rab-6 regulated endosomes to Golgi transport
Domains: Cast (PF10174), RBD-FIP (PF09457)

Associated metabolites:
Guanosine triphosphate

Gene Ontology:
Component: organelle; membrane-bounded organelle; intracellular membrane-bounded organelle
Process: establishment of localization; transport; protein transport

References:
PMID 14702039, PMID 15489334, PMID 18669648, PMID 19690332, PMID 16964243, PMID 12168954, PMID 10470851, PMID 10337992, PMID 12203787, PMID 15218148, PMID 12923177